Caption: A schematic representation of the regulation of transcription factors under abiotic stress condition with or without Si supplementation. (A) Model displaying the OsDREB2A regulation in ABA-independent pathway to combat stress. (B) Regulation of OsNAC5 transcription factor in ABA-dependent pathway to trigger stress tolerance related genes. (C) The OsRDCP1 mediated stress tolerance response via the ubiquitin-proteosome degradation pathway. (D) Improvement of glycine betaine biosynthesis by OsCMO to combat ROS generation. The black standard arrows represent the up-regulation of gene in the presence of Si and red dotted arrows indicate the down-regulation of gene and corresponding functions upon stress in Si- plant. DRE, Dehydration responsive element; DREB2A; dehydration-responsive element binding protein 2A; NAC, no apical meristem (NAM), Arabidopsis thaliana activating factor (ATAF), and cup-shaped cotyledon (CUC) regulons; OsRDCP1, Oryza sativa RING domain containing protein; OsCMO, Oryza sativa choline monooxygenase; SNAC1, stress-responsive NAC protein, OsLEA3, Oryza sativa late embryogenesis abundant protein; E1, ubiquitin activating; E2, ubiquitin conjugating; E3,ubiquitin ligating enzymes, ATP, adenosine triphosphate; ADP, adenosine diphosphate. The diagram was conceived based on the interpretation from the following literatures (Mizoi et al., ; Nakashima et al., ; Khattab et al., ).
Paper: Silicon Regulates Potential Genes Involved in Major Physiological Processes in Plants to Combat Stress. Abinaya Manivannan, et al. Front Plant Sci. 2017;8:1346. PMC5541085, F2
Pathway figure: A schematic representation of the regulation of transcription factors under abiotic stress condition with or without Si supplementation
